C6:0-Medium-chain length Polyhydroxyalkanoate (cpd16749) in ModelSEED biochemistry

formula C6H10O2R, charge 0, mass 115.0

BiGG C60mclPHA

Consumed in:
- CoA + C6:0-Medium-chain length Polyhydroxyalkanoate <=> Medium-chain length Polyhydroxyalkanoate growing. + (R)-Hydroxyhexanoyl-CoA (rxn12764)
- C10:0-Medium-chain length Polyhydroxyalkanoate. + C12:0-Medium-chain length Polyhydroxyalkanoate. + C6:0-Medium-chain length Polyhydroxyalkanoate + C8:0-Medium-chain length Polyhydroxyalkanoate. <=> Medium-chain length Polyhydroxyalkanoate (Total) (rxn12766)